NME6 (Homo sapiens): relations recorded in PathBank
These relations were computed from reaction records, so a cited paper may support only one of the underlying steps.

NME6 catalyses a step that follows the step catalysed by ACACA; ACLY; ACSL1 [PMID 1735445, 1988962, 2355017, 6361812, 7061426, 7150652 and 5 more]; GCK; GCLC; GCLM; GYS2 [PMID 8602861, 9857012, 15238248]; IPMK; NADK; NAGK; NT5C; PC; PCCA; PCCB; PCK1 [PMID 8325643, 8967971, 10585400, 17211624, 17888579, 17888580]; PFKL [PMID 1735445, 1988962, 2355017, 6361812, 7892212]; PKLR [PMID 3126495, 8967971, 10585400]; SLC27A2 [PMID 1735445, 1988962, 2355017, 6361812, 7061426, 7150652 and 5 more]; UGT2B11 [PMID 1352209, 2249376, 8301571, 12433823, 14570768, 14680362].
NME6 catalyses a step that precedes the step catalysed by ACACA; ADCY1 [PMID 1427768, 7860067, 7959689, 8076676, 10481931, 11299302 and 7 more]; ADCY10 [PMID 1427768, 7860067, 7959689, 8076676, 10481931, 11299302 and 7 more]; GCK; GCLC [PMID 1968061, 3511062]; GCLM [PMID 1968061, 3511062]; GUCY1A1 [PMID 1352257, 7601467, 7761400, 7777544, 7954658, 8838319 and 8 more]; GUCY1B2 [PMID 1352257, 7601467, 7761400, 7777544, 7954658, 8838319 and 8 more]; MARS1; MAT2A; MAT2B; NADK; NADSYN1; NT5C; PC; PCK1; PFKL [PMID 1735445, 1988962, 2355017, 6361812, 7892212]; PKLR [PMID 3126495, 8967971, 10585400]; UGP2 [PMID 8631325, 9119383].